Reaction: GDP-D-mannose:phosphatidyl-myo-inositol-monomannoside 6-alpha-D-mannosyltransferase
KEGG reaction R12040

## Equation
GDP-D-mannose + Phosphatidyl-myo-inositol monomannoside <=> GDP + Phosphatidyl-myo-inositol dimannoside

## Pathways
- Lipoarabinomannan (LAM) biosynthesis (map00571)
- Metabolic pathways (map01100)

## Enzymes
- phosphatidyl-myo-inositol dimannoside synthase (EC 2.4.1.346)

## Orthologs
- phosphatidyl-myo-inositol dimannoside synthase (pimB, K13668)

## Comment
- Same as: R11703
